MNXR191245: dATP:D-hexose 6-phosphotransferase

Reaction: H(+) (MNXM1) + dADP (MNXM735047) + D-mannitol 1-phosphate (MNXM90126) = dATP (MNXM286) + D-sorbitol (MNXM736685)
Mass and charge balanced.
Compounds:
- H(+) (MNXM1; mnx:PROTON), H, charge 1, SMILES [H+]
- dADP (MNXM735047; chebi:57667), C10H12N5O9P2, charge -3, SMILES NC1=NC=NC2=C1N=CN2[C@H]1C[C@H](O)[C@@H](COP(=O)([O-])OP(=O)([O-])[O-])O1
- D-mannitol 1-phosphate (MNXM90126; chebi:61381), C6H13O9P, charge -2, SMILES O=P([O-])([O-])OC[C@@H](O)[C@@H](O)[C@H](O)[C@H](O)CO
- dATP (MNXM286; chebi:61404), C10H12N5O12P3, charge -4, SMILES NC1=NC=NC2=C1N=CN2[C@H]1C[C@H](O)[C@@H](COP(=O)([O-])OP(=O)([O-])OP(=O)([O-])[O-])O1
- D-sorbitol (MNXM736685; chebi:17924), C6H14O6, charge 0, SMILES OC[C@@H](O)[C@@H](O)[C@H](O)[C@@H](O)CO
EC numbers: 2.7.1.1 (hexokinase)

The same reaction in each source database:
- ModelSEED rxn02060 (dATP:D-hexose 6-phosphotransferase; R02868): dATP + Sorbitol = H+ + dADP + D-glucitol 6-phosphate
